Graphical summary
Using metabolic profiling and gene expression analyses to explore molecular effects of replacing saturated fat with polyunsaturated fat—a randomized controlled dietary intervention study. Stine M Ulven, et al. Am J Clin Nutr. 2019 May;109(5):1239-1250. PMC6499508, FIGURE 6

Graphical summary. Hypothetic physiologic changes that occur when replacing SFAs with PUFAs diet, as outlined in the Discussion. Annotations: bold grey, no difference; plain grey (nonbold), not measured; bold blue, increased/higher; bold red, reduced/lower; italics: gene names. Possible sequence of events: replacing SFAs with PUFAs changes the expression of LDLR, possibly via SREBP2 or other regulatory mechanisms. Higher expression of LDLR causes a higher hepatic uptake of apoB-containing lipoproteins, which reduces plasma lipoprotein subclasses, both apoB- and apoAI-containing types. This effect may be partially offset by higher expression of PCSK9. In PBMCs, controlled LXR activation may drive an increase in reverse cholesterol transport, which includes synthesis of fatty acids for efflux or to esterify free cholesterol to cholesteryl esters; normally, this would also correspond to an inhibition of β oxidation and modulation of inflammation-related gene expression. Higher hepatic cholesterol uptake both inhibits cholesterol synthesis, and activates cholesterol efflux to the gut. Cholesterol-derived oxysterols activate LXR, which activates the bile salt production. Other bile constituents are also produced, particularly from cysteine and other amino acids. Hepatic acetyl-CoA likely adjusts to a lower need for cholesterol synthesis, and directs energy surplus to production of primary ketone bodies. In addition, lower SFA influx requires less immediate neutralization via the β oxidation pathway, which could be reflected in lower hepatic oxidative stress. Abbreviations as in –.

Text mining of the figure suggests these Homo sapiens genes: CD36, IFNG, SREBF2, HMGCR, PCSK9, TG, LDLR, PPARD, BOK, UCP2, APOB, CETP, PC, LCAT, CBS, CXCR2, FASN, CCR2, TNFSF14, IL18, SREBF1, TLR4, ABCA1, TNF, ABCG1, GATA3
